Organism: Homo sapiens
Category: Metabolite Pathway / Drug Action

## Steps
1. Transport: Calcium [Endoplasmic Reticulum] => Calcium [Cytoplasm]; transporter: Inositol 1,4,5-trisphosphate receptor type 1 (ITPR1)
2. Histamine H1 receptor (Homo sapiens)_Gαq (Homo sapiens)_Guanosine diphosphate_Gβγ (Homo sapiens) (HRH1, GNAQ, GNB1, GNG2) => Histamine_Histamine H1 receptor (Homo sapiens) (HRH1) + Guanosine triphosphate_Gαq (Homo sapiens) (GNAQ) + Gβγ (GNB1, GNG2); in Cell Membrane
3. Water + phosphatidylinositol 4,5-bisphosphate => 1,2-diacyl-sn-glycerol + Inositol 1,4,5-trisphosphate; catalyst: 1-phosphatidylinositol 4,5-bisphosphate phosphodiesterase beta-1 (PLCB1); in Cell Membrane

## Regulation
[Guanosine triphosphate:Gαq] activates (+) Phospholipase C, beta 1
Histamine activates (+) [Histamine H1 receptor:Gαq:Guanosine diphosphate:Gβγ]
1,2-Diacyl-sn-glycerol activates (+) protein kinase C beta
Inositol 1,4,5-trisphosphate activates (+) Inositol 1,4,5-trisphosphate receptor type 1 (ITPR1)
protein kinase C beta activates (+) Nuclear factor NF-kappa-B p105 subunit (NFKB1)
Calcium activates (+) protein kinase C beta
Carbinoxamine inhibits (-) [Histamine:Histamine H1 receptor]

## Linked pathways
Mast Cells Release Histamine via Histamine

## Proteins
Gβ (GNB1, P62873); Protein kinase C beta type (PRKCB, P05771); Inositol 1,4,5-trisphosphate receptor type 1 (ITPR1, Q14643); Guanine nucleotide-binding protein G(q) subunit alpha (GNAQ, P50148); 1-phosphatidylinositol 4,5-bisphosphate phosphodiesterase beta-1 (PLCB1, Q9NQ66); Gγ (GNG2, P59768); Nuclear factor NF-kappa-B p105 subunit (NFKB1, P19838); Histamine H1 receptor (HRH1, P35367)

## Metabolites
1,2-diacyl-sn-glycerol; Calcium; Carbinoxamine; Guanosine diphosphate; Guanosine triphosphate; Histamine; Inositol 1,4,5-trisphosphate; Water; phosphatidylinositol 4,5-bisphosphate

## Description
Carbinoxamine is a first-generation ethanolamine H1-antihistamine. H1-antihistamines interfere with the agonist action of histamine at the H1 receptor and are administered to attenuate inflammatory process in order to treat conditions such as allergic rhinitis, allergic conjunctivitis, and urticaria. Reducing the activity of the NF-κB immune response transcription factor through the phospholipase C and the phosphatidylinositol (PIP2) signalling pathways also decreases antigen presentation and the expression of pro-inflammatory cytokines, cell adhesion molecules, and chemotactic factors. Furthermore, lowering calcium ion concentration leads to increased mast cell stability which reduces further histamine release. First-generation antihistamines readily cross the blood-brain barrier and cause sedation and other adverse central nervous system (CNS) effects (e.g. nervousness and insomnia). Second-generation antihistamines are more selective for H1-receptors of the peripheral nervous system (PNS) and do not cross the blood-brain barrier. Consequently, these newer drugs elicit fewer adverse drug reactions.

## References
PMID 22035879, PMID 7913608, PMID 2174351, PMID 11118617, PMID 10760467, PMID 9628581, PMID 27108799, PMID 3095147, PMID 16710414, PMID 10833460, PMID 17974005

Pathway: Carbinoxamine H1-Antihistamine Action (SMP0058797, PW059724)